Organism: Mus musculus
Source: MouseCyc (gene list; steps from MetaCyc)

Steps:
1. a malonyl-[acp] + H+ => an acetyl-[acp] + CO2 (EC 4.1.1)
2. an acetyl-[acp] + a malonyl-[acp] + H+ => a soluble [acyl-carrier protein] + an acetoacetyl-[acp] + CO2 (EC 2.3.1.41, 2.3.1.179)

Genes (2): Fasn, Oxsm

The pathway described above is: fatty acid biosynthesis initiation III

Identifier: PWY-5965
Pathway class: Fatty Acid Biosynthesis Initiation
Part of: superpathway of fatty acid biosynthesis initiation
Linked pathways: an acetoacetyl-[acp] -> fatty acid elongation -- saturated; fatty acid elongation -- saturated
Evidence in the reference record: experimental

Summary (from the reference record of this pathway):
General Background

Fatty acids are key building blocks for lipids and lipoproteins in Escherichia coli and Salmonella enterica subsp. enterica serovar Typhimurium. The overall mechanism of fatty acid biosynthesis is conserved in bacteria and eukaryotes and involves initiation and cyclic elongation stages. Intermediates of the E. coli pathway are used to form specific derivatives such as unsaturated fatty acids, the fatty acids of lipid A, and octanoyl-ACP. 

There are two basic types of fatty acid biosynthesis mechanisms. The type I system is found in mammals and lower eukaryotes. The mammalian system consists of a single gene product that contains all of the reaction centers required to produce a fatty acid, while the system of lower eukaryotes (such as yeast) consists of two genes, whose polypeptide products combine to form a multifunctional complex. Type II systems are found in bacteria, plants [PMID 15952903], parasites of the phylum Apicomplexa [PMID 17112527], and mitochondria [PMID 12882974, 12654921]. The reactions in these systems are catalyzed by a series of individual soluble proteins that are each encoded by a discrete gene, and the pathway intermediates are transferred between the enzymes as thioesters of ACP.

The best studied pathway is that of Escherichia coli K-12, from which all the enzymes have been purified and crystallized. In plants fatty acid synthesis occurs mainly in plastids of leaf mesophyll cells, seeds, and oil-accumulating fruits. Although most of the synthesis occurs in plastids, it has been shown that mitochondria are also capable of synthesizing fatty acids [PMID 14660674].

Fatty acid biosynthesis starts with an initiation sequence that produces an acetoacetyl-ACP, an activated molecule that is used for subsequent elongation reactions, which ultimately produce the final fatty acid products. This pathway describes only the initiation sequence, subsequent elongation reactions are described in the pathways fatty acid elongation -- saturated and (5Z)-dodecenoate biosynthesis I.

About This Pathway

Escherichia coli K-12 has several different routes in which it can produce acetoacetyl-ACP, using different combinations of its three β-ketoacyl-ACP synthases (KAS). KASI, KASII and KASIII are encoded by fabB, fabF and fabH respectively. In general, the fabH-encoded enzyme is responsible for the initiation of fatty acid elongation, utilizing acyl-CoA primers, while the fabB/fabF products are responsible for the subsequent rounds of elongation, condensing malonyl-ACP with different length acyl-ACPs to extend the acyl chain by two carbons [PMID 15952903, 18384517].

In this theoretical pathway malonyl-ACP that has been formed by the main initiation pathway (see fatty acid biosynthesis initiation (type II)) is decarboxylated to acetyl-ACP in a side reaction catalyzed by KASI, which then catalyzes a second reaction, condensing the acetyl-ACP with a second malonyl-ACP, forming acetoacetyl-ACP. While these activities have been demonstrated in vitro [PMID 7002930, 1551888, 8246839], it is not clear if the pathway actually plays an important role in vivo, since these enzymes are believed to be primarily responsible for elongation reactions [PMID 15952903].

Other mechanisms for fatty acid biosynthesis initiation in E. coli K-12 are described in fatty acid biosynthesis initiation (type II) and fatty acid biosynthesis initiation II.

Review: Cronan, J.E. and C.O. Rock (2008) "Biosynthesis of Membrane Lipids" EcoSal 3.6.4
